luteothin (cpd38307) in ModelSEED biochemistry

formula C22H25NO5, charge 0; SMILES COc1oc(CC/C(C)=C/C(C)=C/c2ccc([N+](=O)[O-])cc2)c(C)c(=O)c1C; InChIKey QJCZWAGFDPHLHZ-QUMQEAAQSA-N

Synonyms: 2-[(3E,5E)-3,5-dimethyl-6-(4-nitrophenyl)hexa-3,5-dien-1-yl]-6-methoxy-3,5-dimethyl-4H-pyran-4-one; 2-[(3E,5E)-3,5-dimethyl-6-(4-nitrophenyl)hexa-3,5-dien-1-yl]-6-methoxy-3,5-dimethylpyran-4-one; deoxyaureothin

MetaCyc CPD-21800; ChEBI 142840

Formed in:
- S-Adenosyl-L-methionine + demethylluteothin <=> S-Adenosyl-homocysteine + H+ + luteothin (rxn54603)
Consumed in:
- 2 O2 + 4 H+ + luteothin + 4 reduced [2Fe-2S]-[ferredoxin] <=> 3 H2O + Aureothin + 4 oxidized [2Fe-2S]-[ferredoxin] (rxn54556)
- 2 O2 + 4 H+ + 4 Reduced-ferredoxins + luteothin <=> 3 H2O + Aureothin + 4 Oxidized-ferredoxins (rxn58750)
- O2 + 2 H+ + 2 Reduced-ferredoxins + luteothin <=> H2O + 2 Oxidized-ferredoxins + (7R)-7-hydroxyluteothin (rxn59641)